TnmJ, Oxygenase (MITE MITE0000096; uniprot UPI00076F29F8, genpept AME18009.1)

Cofactorless. Previously referenced retired MIBiG entry BGC0001378.

Reaction 1: dioxygenation
  COC1=CC(C)=C2C3C#CC=CC#CC1C2(C=O)C1CC(=O)c2c(c(O)c4ccccc4c2O)C1=N3 => COC1=CC(C)=C2C3C#CC=CC#CC1C2c1cc(O)c2c(c1N3)C(=O)c1ccccc1C2=O
  reaction SMARTS: [#6:1]-[#8:2]-[#6:3]1-[#6:33]2-[#6:34]3(-[#6:11]4-[#6:12]-[#6:13](-[#6:15]5:[#6:25](-[#8:26]):[#6:24]6:[#6:19](:[#6:20]:[#6:21]:[#6:22]:[#6:23]:6):[#6:17](-[#8:18]):[#6:16]:5-[#6:10]-4=[#7:9]-[#6:8](-[#6:27]#[#6:28]-[#6:29]=[#6:30]-[#6:31]#[#6:32]-2)-[#6:7]-3=[#6:5](-[#6:6])-[#6:4]=1)=[#8:14])-[#6:35]=[#8:36]>>[#6:1]-[#8:2]-[#6:3]1-[#6:33]2-[#6:34]3-[#6:11]4:[#6:12]:[#6:13](:[#6:15]5-[#6:25](=[#8:26])-[#6:24]6:[#6:19](:[#6:20]:[#6:21]:[#6:22]:[#6:23]:6)-[#6:17](=[#8:18])-[#6:16]:5:[#6:10]:4-[#7:9]-[#6:8](-[#6:27]#[#6:28]-[#6:29]=[#6:30]-[#6:31]#[#6:32]-2)-[#6:7]-3=[#6:5](-[#6:6])-[#6:4]=1)-[#8:14]
  evidence: In vitro assay, Site-directed mutagenesis, Knock-out studies; doi:10.1038/s41589-023-01476-2

References: doi:10.1038/s41589-023-01476-2